L13_leader regulon
Lactobacillus delbrueckii subsp. bulgaricus ATCC BAA-365, RegPrecise 3

Biological process: Ribosome biogenesis
Regulator family: RF00555
Regulog: L13_leader - Lactobacillaceae
Regulator type: RNA regulatory element
Size: 2 genes in 1 operons
Method: comparative genomics reconstruction; positions are relative to the first gene's start codon

Regulated operons:
Operon rplM-rpsI
  Element: GTATGTTTGTCCACG... at -121 (score 43.6)
  rplM (LBUL_0382): LSU ribosomal protein L13p (L13Ae)
  rpsI (LBUL_0383): SSU ribosomal protein S9p (S16e)
